Possible Homo sapiens genes, matched automatically to the figure's text: DECR1, MAPK1, MAPK3, MAPK11, MAPK12, MAPK13, MAPK14, MAPK8, MAPK9, MAPK10, ZHX2, ARAF, BRAF, RAF1, MAP2K7, MAP2K1, MAP2K2, FOS, FOSB, JUN, JUNB, JUND, CREB1, CREB3, CREB5, CREB3L1, CREB3L2, CREB3L3, CREB3L4, CREM, ATF1, ATF2, PRKAR1A, PRKAR1B, PRKAR2A, PRKAR2B, PRKACA, PRKACB, PRKACG, TGFB1, TGFB2, TGFB3, PRRT2, PRKCA, PRKCB, PRKCD, PRKCE, PRKCG, PRKCH, PRKCI, PRKCQ, PRKCZ, PRKD3

Caption: Contribution of chronic hyperglycaemia to increased polyol pathway flux and diabetic kidney disease progression. Increased polyol pathway nux increases oxidative stress, activates the mitogcn-activatcd protein kinase (MAPK), rapidly accelerates fibrosareoma (Raf), mitogcn­activated protein kinase (MEK), extracellular signal-regulated kinases I and 2 (ERKl/2), and transcription factors activator protein-I (AP-I). Increased oxidative stress increases intracellular fructose, causes diacylglycerol (DAG) accumulation, protein kinase C (PKC)/nicotinamide adenine dinuclcotidc phosphate (NADPH) oxidasc activation, and increased reactive oxygen species (ROS). ROS further activates adcnyl cyclase through a series of reactions that culminates in increased transforming growth factor-beta (TGF-β). AP-I and PKC activation also results in high expression of TGF-β. All of which results in extracellular matrix (ECM) accumulation. glomcrular basement membrane (GHM) thickening. and ultimately DKD development
Paper: Decoding diabetic kidney disease: a comprehensive review of interconnected pathways, molecular mediators, and therapeutic insights. Esienanwan Esien Efiong, et al. Diabetol Metab Syndr. 2025;17(NA). PMC12139089, F1
Pathway figure: Contribution of chronic hyperglycaemia to increased polyol pathway flux and diabetic kidney disease progression
